Rhinovirus Immunity and Asthma
Mechanism of Rhinovirus Immunity and Asthma. Zuqin Yang, et al. Front Immunol. 2021;12:731846. PMC8526928, F2

IFN type I activates in an autocrine or paracrine manner the cells through the IFNAR, consisting of IFNARI and IFNARII. This activation of the JAK-STAT pathway leads to the phosphorylation of STAT and its translocation to the nucleus where it binds to promoters and activates the transcription of IFN stimulated genes. IFN, Interferon; IFNARI, Interferon-α/β receptor subunit I; IFNARII, Interferon-α/β receptor subunit II; Tyk2, tyrosine kinase 2; Jak1, Janus kinase 1; Stat, signal transducer and activator of transcription; IRF, Interferon regulatory factor; P, phosphorylated; ISRE, interferon-stimulated response elements; GAS, gamma activating sequences; Mx, Interferon-induced GTP-binding protein Mx1; OAS, 2’-5’-oligoadenylate synthetase.

Possible Homo sapiens genes, matched automatically to the figure's text: STAT2, IRF9, TYK2, STAT1, IFNAR2, JAK1
